Arnt (aryl hydrocarbon receptor nuclear translocator)
Mus musculus, PhosphoSitePlus regulatory sites

Protein type: DNA-binding; Motility/polarity/chemotaxis; Transcription factor
UniProt: P53762

Modified sites with a known effect (1):
- K245 sumoylation: DLKTGTVkKEGQQSS | domain PAS | function: molecular association, regulation | process: transcription, inhibited | protein binding: PML (disrupted) | PMID 12354770
